Curated chemical-gene interactions, Comparative Toxicogenomics Database
Organism: Homo sapiens

The compound results in increased expression of protein:
- BAX, HMOX1 (PMID 34333021)

The compound results in decreased expression of protein:
- BCL2, SIRT1 (PMID 34333021)

The compound results in increased cleavage of protein:
- CASP3 (PMID 34333021)

Interactions in context:
- SIRT1 protein inhibits the reaction [the compound results in increased expression of BAX protein] (PMID 34333021)
- SIRT1 protein inhibits the reaction [the compound results in decreased expression of BCL2 protein] (PMID 34333021)
- SIRT1 protein inhibits the reaction [the compound results in increased cleavage of CASP3 protein] (PMID 34333021)
- phenyl-N-tert-butylnitrone inhibits the reaction [the compound results in increased expression of HMOX1 protein] (PMID 34333021)
- phenyl-N-tert-butylnitrone inhibits the reaction [the compound results in decreased expression of SIRT1 protein] (PMID 34333021)

Effects on cell and tissue processes:
- the compound results in increased apoptotic process, in Kidney Tubules, Proximal, Cell Line, Transformed (PMID 31639794)
- the compound results in increased apoptotic process, in Kidney Tubules, Proximal, Cell Line (PMID 34333021)
- SIRT1 protein inhibits the reaction [the compound results in increased apoptotic process], in Kidney Tubules, Proximal, Cell Line (PMID 34333021)
- Vitamin K 1 inhibits the reaction [Warfarin promotes the reaction [the compound results in increased apoptotic process]], in Kidney Tubules, Proximal, Cell Line, Transformed (PMID 31639794)
- Warfarin promotes the reaction [the compound results in increased apoptotic process], in Kidney Tubules, Proximal, Cell Line, Transformed (PMID 31639794)
- the compound results in increased cell-abiotic substrate adhesion, in Kidney Tubules, Proximal, Cell Line (PMID 34333021)
- SIRT1 protein inhibits the reaction [the compound results in increased cell-abiotic substrate adhesion], in Kidney Tubules, Proximal, Cell Line (PMID 34333021)
- Vitamin K 1 inhibits the reaction [[Warfarin co-treated with the compound] results in decreased cellular metabolic process], in Kidney Tubules, Proximal, Cell Line, Transformed (PMID 31639794)
- [Warfarin co-treated with the compound] results in decreased cellular metabolic process, in Kidney Tubules, Proximal, Cell Line, Transformed (PMID 31639794)
- the compound affects monoatomic ion homeostasis, in Kidney Tubules, Proximal, Cell Line, Transformed (PMID 31639794)
- [the compound affects monoatomic ion homeostasis] which results in increased abundance of Calcium, in Kidney Tubules, Proximal, Cell Line, Transformed (PMID 31639794)
- MGP protein affects the reaction [Vitamin K 1 inhibits the reaction [[the compound affects monoatomic ion homeostasis] which results in increased abundance of Calcium]], in Kidney Tubules, Proximal, Cell Line, Transformed (PMID 31639794)
- MGP protein inhibits the reaction [[the compound affects monoatomic ion homeostasis] which results in increased abundance of Calcium], in Kidney Tubules, Proximal, Cell Line, Transformed (PMID 31639794)
- Vitamin K 1 inhibits the reaction [[the compound affects monoatomic ion homeostasis] which results in increased abundance of Calcium], in Kidney Tubules, Proximal, Cell Line, Transformed (PMID 31639794)
- Vitamin K 1 inhibits the reaction [Warfarin promotes the reaction [[the compound affects monoatomic ion homeostasis] which results in increased abundance of Calcium]], in Kidney Tubules, Proximal, Cell Line, Transformed (PMID 31639794)
- Warfarin promotes the reaction [[the compound affects monoatomic ion homeostasis] which results in increased abundance of Calcium], in Kidney Tubules, Proximal, Cell Line, Transformed (PMID 31639794)
- the compound results in increased necrotic cell death, in Kidney Tubules, Proximal, Cell Line (PMID 34333021)
- SIRT1 protein inhibits the reaction [the compound results in increased necrotic cell death], in Kidney Tubules, Proximal, Cell Line (PMID 34333021)
- the compound affects reactive oxygen species metabolic process, in Kidney Tubules, Proximal, Cell Line, Intracellular Space (PMID 34333021)
- [the compound affects reactive oxygen species metabolic process] which results in increased abundance of Reactive Oxygen Species, in Kidney Tubules, Proximal, Cell Line, Intracellular Space (PMID 34333021)
- phenyl-N-tert-butylnitrone inhibits the reaction [[the compound affects reactive oxygen species metabolic process] which results in increased abundance of Reactive Oxygen Species], in Kidney Tubules, Proximal, Cell Line, Intracellular Space (PMID 34333021)

Compound: Calcium Oxalate (MeSH D002129)
